MNXR187162: reaction in the MetaNetX namespace

Reaction: cucurbitadienol (MNXM5105) + Reduced flavin (MNXM728242) + O2 (MNXM735438) = Flavin (MNXM729101) + 11-hydroxycucurbitadienol (MNXM745666) + H2O (WATER)
Not balanced or not checked.
Compounds:
- cucurbitadienol (MNXM5105; chebi:62456), C30H50O, charge 0, SMILES CC(C)=CCC[C@@H](C)[C@H]1CC[C@@]2(C)[C@@H]3CC=C4[C@@H](CC[C@H](O)C4(C)C)[C@]3(C)CC[C@]12C
- Reduced flavin (MNXM728242; seedM:cpd21035), C12H11N4O2*, charge 0, SMILES [*]N1C2=CC(C)=C(C)C=C2NC2C(=O)NC(=O)N=C21
- O2 (MNXM735438; chebi:15379), O2, charge 0, SMILES O=O
- Flavin (MNXM729101; seedM:cpd11630), C12H9N4O2*, charge 0, SMILES [*]N1C2=CC(C)=C(C)C=C2N=C2C(=O)NC(=O)N=C21
- 11-hydroxycucurbitadienol (MNXM745666; chebi:138972), C30H50O2, charge 0, SMILES CC(C)=CCC[C@@H](C)[C@H]1CC[C@@]2(C)[C@@H]3CC=C4[C@@H](CC[C@H](O)C4(C)C)[C@]3(C)[C@H](O)C[C@]12C
- H2O (WATER; mnx:WATER), H2O, charge 0, SMILES [H]O[H]

The same reaction in each source database:
- ModelSEED rxn46930: O2 + Reduced flavin + Cucurbitadienol = H2O + H+ + Flavin + 11-hydroxycucurbitadienol
